Regulon: ArgR regulon
Organism: Saccharopolyspora erythraea NRRL 2338
Source: RegPrecise 3
Regulator type: Transcription factor
Size: 9 genes in 2 operons
Method: comparative genomics reconstruction; positions are relative to the first gene's start codon
Biological process: Arginine biosynthesis
Effector: Arginine
Regulator family: ArgR
Regulator locus tag: SACE_5265, SACE_5257
Regulog: ArgR - Frankineae/Propionibacterineae/Pseudonocardiaceae

Regulated operons:
Operon argG
  Site: TTTCATAGTCATGCAG at -37 (score 4.5)
  argG (SACE_2917): Argininosuccinate synthase (EC 6.3.4.5)
Operon argC-COG3603-argJ-argB-argD-argF-argR-argH
  Site: GTGCATAATCATCCGC at -16 (score 5.2)
  argC (SACE_5263): N-acetyl-gamma-glutamyl-phosphate reductase (EC 1.2.1.38)
  COG3603 (SACE_5262): Hypothetical protein
  argJ (SACE_5261): Glutamate N-acetyltransferase (EC 2.3.1.35) / N-acetylglutamate synthase (EC 2.3.1.1)
  argB (SACE_5260): Acetylglutamate kinase (EC 2.7.2.8)
  argD (SACE_5259): Acetylornithine aminotransferase (EC 2.6.1.11)
  argF (SACE_5258): Ornithine carbamoyltransferase (EC 2.1.3.3)
  argR (SACE_5257): Arginine metabolism transcriptional regulator ArgR, ArgR family
  argH (SACE_5256): Argininosuccinate lyase (EC 4.3.2.1)
